MNXR202448: reaction in the MetaNetX namespace

Reaction: diphosphate (MNXM11) + 1-L-glutamo-2-N(6-)L-lysinohydrazine (MNXM1379418) + 2 H(+) (MNXM1) + AMP (MNXM728294) = N(6)-hydroxy-L-lysine (MNXM2258) + ATP (MNXM3) + L-glutamate (MNXM741173)
Mass and charge balanced.

The same reaction in each source database:
- Rhea 76387: N(6)-hydroxy-L-lysine + L-glutamate + ATP = 1-L-glutamo-2-N(6-)L-lysinohydrazine + AMP + diphosphate + 2 H(+)
